alpha-latrotoxin
Rattus norvegicus, Comparative Toxicogenomics Database, MeSH C020763

Alpha-latrotoxin binds to protein:
- Adgrl1, Adgrl2 (PMID 10026162)

Interactions in context:
- ADGRL1 protein results in increased susceptibility to alpha-latrotoxin (PMID 10026162)
- [alpha-latrotoxin binds to ADGRL1 protein] which results in increased uptake of Calcium (PMID 10026162)
- ADGRL2 protein results in increased susceptibility to alpha-latrotoxin (PMID 10026162)
- [alpha-latrotoxin binds to ADGRL2 protein] which results in increased uptake of Calcium (PMID 10026162)
- [alpha-latrotoxin promotes the reaction [RAB3A protein results in increased cleavage of Guanosine Triphosphate]] promotes the reaction [Guanosine Diphosphate binds to RAB3A protein] (PMID 7929154)
